MNXR115205: GPBP kinase

Reaction: Goodpasture antigen-binding protein + ATP = Goodpasture antigen-binding phosphoprotein + ADP
Not balanced or not checked.
Compounds:
- Goodpasture antigen-binding protein (MNXM18258; metacycM:Goodpasture-antigen-binding-protein)
- ATP (MNXM3; chebi:30616), C10H12N5O13P3, charge -4, SMILES NC1=NC=NC2=C1N=CN2[C@@H]1O[C@H](COP(=O)([O-])OP(=O)([O-])OP(=O)([O-])[O-])[C@@H](O)[C@H]1O
- Goodpasture antigen-binding phosphoprotein (MNXM18259; metacycM:Goodpasture-antigen-binding-protein-P)
- ADP (MNXM40333; chebi:456216), C10H12N5O10P2, charge -3, SMILES NC1=NC=NC2=C1N=CN2[C@@H]1O[C@H](COP(=O)([O-])OP(=O)([O-])[O-])[C@@H](O)[C@H]1O
EC numbers: 2.7.11.9 ([Goodpasture-antigen-binding protein] kinase)

The same reaction in each source database:
- MetaCyc 2.7.11.9-RXN: Goodpasture antigen-binding protein + ATP = Goodpasture antigen-binding phosphoprotein + ADP
- ModelSEED rxn17696 (GPBP kinase; 2.7.11.9-RXN.c; ATP:[Goodpasture antigen-binding protein] phosphotransferase; GPBPK; Goodpasture antigen-binding protein kinase; Goodpasture-antigen-binding protein kinase; STK11): ATP + Goodpasture-antigen-binding-protein = ADP + Goodpasture-antigen-binding-protein-P
- ModelSEED rxn37946 (2.7.11.9-RXN.e; ATP:[Goodpasture antigen-binding protein] phosphotransferase; GPBP kinase; GPBPK; Goodpasture antigen-binding protein kinase; Goodpasture-antigen-binding protein kinase; STK11): ATP + Goodpasture-antigen-binding-protein = ADP + Goodpasture-antigen-binding-protein-P
